A drug

Efficacy:
* Bleeding suppressant, Replenisher (coagulation factor)

Diseases:
* Hemophilia B

Targets:
* F9* [HSA_VAR:2158v1]

Pathways of the targets:
* Complement and coagulation cascades (hsa04610)

Networks:
* Coagulation cascade (nt06514)

Class:
* Blood modifier agent
* DG02016  Hemostatics
* DG02014  Blood coagulation accelerant
* DG02013  Blood coagulation factor

The drug described above: Freeze-dried human blood-coagulation factor IX
KEGG drug D08797
Also called: Coagulation factor IX (recombinant); Novact M (TN); Rebinyn (TN); Rixubis (TN)

Classification:
* Anatomical Therapeutic Chemical (ATC) classification > B BLOOD AND BLOOD FORMING ORGANS > B02 ANTIHEMORRHAGICS > B02B VITAMIN K AND OTHER HEMOSTATICS > B02BD Blood coagulation factors > B02BD04 Coagulation factor IX
* USP drug classification > Blood Products and Modifiers > Blood Component Deficiency/ Replacement > Blood Component Deficiency/ Replacement, Hemophilia B > Coagulation Factor IX (Recombinant)
* Therapeutic category of drugs in Japan > 6  Agents against pathologic organisms and parasites > 63  Biological preparations > 634  Human blood preparations > 6343  Plasma preparations
* Drug groups > Blood modifier agent > DG02016  Hemostatics > DG02014  Blood coagulation accelerant > DG02013  Blood coagulation factor > DG00171  Blood coagulation factor IX
* Target-based classification of drugs > Peptidases and inhibitors > Serine peptidases > Chymotrypsin family > F9* [HSA_VAR:2158v1]
* New drug approvals in Europe [br08329.html] > European public assessment reports (EPAR) authorised medicine

Comment:
* See coagulation factor IXa
* Therapeutic category: 6343
* ATC code: B02BD04
* Chemical structure group: DG00171
* Product (DG00171): D08797<JP/US> D08794<JP> D05201<JP> D10757<JP> D10770<JP>

Cross-references:
* PubChem: 96025480
